# (Gal)2 (GlcNAc)4 (Man)3 (Neu5Ac4Ac)2 (Asn)1
KEGG glycan G10749

Properties:
* Mass: 2290.1 (Asn)
* Composition: (Gal)2 (GlcNAc)4 (Man)3 (Neu5Ac4Ac)2 (Asn)1

Cross-references:
* CCSD
* GlyTouCan: G41389XC
* JCGGDB: JCGG-STR029089
